MNXR167949: reaction in the MetaNetX namespace

Reaction: 9-hydroperoxy-10E-octadecenoate (MNXM102272) + 1-hexadecanoyl-sn-glycero-3-phosphocholine (MNXM1107742) + H(+) (MNXM1) = 1-hexadecanoyl-2-[9-hydroperoxy-(10E-octadecenoyl)]-sn-glycero-3-phosphocholine (MNXM150045) + H2O (WATER)
Mass and charge balanced.

The same reaction in each source database:
- Rhea 41151: 1-hexadecanoyl-2-[9-hydroperoxy-(10E-octadecenoyl)]-sn-glycero-3-phosphocholine + H2O = 9-hydroperoxy-10E-octadecenoate + 1-hexadecanoyl-sn-glycero-3-phosphocholine + H(+)
